Protein geranylgeranyltransferase complex
Organism: Schizosaccharomyces pombe 972h-
Complex Portal accession: CPX-25760
Also called: CAAX-protein geranylgeranyltransferase complex

Catalyzes the transfer of a 20-carbon lipid, the geranyl-geranyl moiety, from geranyl-geranyl pyrophosphate to a cysteine at the fourth position from the C-terminus of several proteins having the C-terminal sequence Cys-aliphatic-aliphatic-X (CaaX box). The Zn2+ is required for peptide, but not for isoprenoid, substrate binding. The hydrophobic geranyl-geranyl moiety aids membrane attachment of the target proteins which include many essential signal transduction proteins, including members of the Ras superfamily.

Gene Ontology: CAAX-protein geranylgeranyltransferase activity (GO:0004662); CAAX-protein geranylgeranyltransferase complex (GO:0005953)

Components:
1. zinc(2+) (CHEBI:29105)
2. cwp1 (Protein farnesyltransferase/geranylgeranyltransferase type-1 subunit alpha, UniProt O60052)
3. cwg2 (Geranylgeranyl transferase type-1 subunit beta, UniProt P32434)

EC: 2.5.1.59
Rhea reactions: RHEA:21240
Evidence: biological system reconstruction evidence based on inference from background scientific knowledge used in manual assertion (ECO:0005547)
References: PMID 9781874